Text mining of the figure suggests these Homo sapiens genes: ERBB4, FN1, FOXO1, NEDD9, HSPA1B, HSPA1A, NFKBIZ, AKAP12, CLEC7A, TNC, TLDC2, HEXIM1, RPL13, RHD, RHCE, PLA2G6, SMAD7, THBS1, ZC3H12A, ARHGEF2, CNNM4, SERPING1, SIX2, NEDD4L

Caption: Core analysis network predictions for HBoV-infected CuFi-8 cells. This analysis shows that the 54 HBoV-specific genes are involved in apoptosis, necrosis, and (re-)organization of the extracellular matrix. (A) Interaction of different genes with phosphorylation processes (1), apoptosis (2), cell death in general (3), cell death of pancreatic cancer cells (4), tumor cell lines (5) in particular, as well as necrosis (6). (B) Influence of HBoV-specific genes on the organization of connective tissues, including growth (1), proliferation (2), fibroblasts (3), and the quantity of cells (4). (C) Prediction legend. Orange indicates upregulation, and blue indicates downregulation of the respective pathway. Gray indicates that no pathway alterations based on single transcripts could be predicted. Brighter color indicates a weaker alteration, whereas darker color indicates a strong regulation. Reused in agreement with a Creative Commons Attribution (CC BY) license from reference 179
Paper: Twenty years of human bocavirus research: from an unculturable virus of unclear pathogenicity to a culturable human pathogen and gene therapy vector candidate. Oliver Schildgen, et al. Clin Microbiol Rev. 2025 Dec 11;38(4). PMC12697176, F2
Pathway figure: Core analysis network predictions for HBoV-infected CuFi-8 cells
